Automatic matches of the figure's words to Homo sapiens gene names (unchecked): ATF6, ATF4, XBP1, VEGFA

Caption: ER stress signaling regulates VEGFA expression via its principal regulators Ire1α, Perk and ATF6α. Proposed pathway shows how ER stress signaling might affect growth and survival of both developing placenta as well as tumor through angiogenesis. This is accomplished by activating VEGFA transcription via different regulatory regions on the VEGFA gene.
Paper: Transcriptional Regulation of VEGF-A by the Unfolded Protein Response Pathway. Rajarshi Ghosh, et al. PLoS One. 2010;5(3):e9575. PMC2833197, Figure 7
Pathway figure: Transcriptional Regulation of VEGF-A by the Unfolded Protein Response Pathway
